HrcA regulon
Streptococcus pyogenes M1 GAS, RegPrecise 3

Biological process: Heat shock response
Effector: Heat shock
Regulator family: HrcA
Regulator locus tag: SPy1763
Regulog: HrcA - Streptococcaceae
Regulator type: Transcription factor
Regulation mode: repressor
Size: 5 genes in 2 operons
Method: comparative genomics reconstruction; positions are relative to the first gene's start codon

Regulated operons:
Operon groS-groL
  Site: TTAGCCCTCGATGAACATGAGTGCTAA at -62 (score 7.1)
  groS (SPy2072): Heat shock protein 60 family co-chaperone GroES
  groL (SPy2070): Heat shock protein 60 family chaperone GroEL
Operon hrcA-grpE-dnaK
  Sites: TTAGCGCTCTTTATAAAAGAGTGCTAA at -132 (score 7.4); TTAGCAGTCTACTAAATAGAGTGCTAA at -48 (score 7.6)
  hrcA (SPy1763): Heat shock response transcriptional regulator HrcA, HrcA family
  grpE (SPy1761): Heat shock protein GrpE
  dnaK (SPy1760): Chaperone protein DnaK
